# C1a-C2a:*-*:C5a-C2c; C5a-C2c:*-*:C1a+C6a+O5a-C2a+C6a+O2b; O5a-O2b:*-P1b:C5a-C2c
KEGG reaction class RC00015 (atom-type changes at the reaction centre, the different atoms and the matched atoms)

Substrate-product pairs
* Pyruvate / Phosphoenolpyruvate

Reactions
* ATP + Pyruvate + H2O <=> AMP + Phosphoenolpyruvate + Orthophosphate (R00199)
* ATP + Pyruvate <=> ADP + Phosphoenolpyruvate (R00200)
* ATP + Pyruvate + Orthophosphate <=> AMP + Phosphoenolpyruvate + Diphosphate (R00206)
* Phosphoenolpyruvate + H2O <=> Pyruvate + Orthophosphate (R00208)
* GTP + Pyruvate <=> GDP + Phosphoenolpyruvate (R00430)
* CTP + Pyruvate <=> CDP + Phosphoenolpyruvate (R00572)
* UTP + Pyruvate <=> UDP + Phosphoenolpyruvate (R00659)
* ITP + Pyruvate <=> IDP + Phosphoenolpyruvate (R00724)
* Phosphoenolpyruvate + Glycerone <=> Pyruvate + Glycerone phosphate (R01012)
* dATP + Pyruvate <=> dADP + Phosphoenolpyruvate (R01138)
* dGTP + Pyruvate <=> dGDP + Phosphoenolpyruvate (R01858)
* Nucleoside triphosphate + Pyruvate <=> NDP + Phosphoenolpyruvate (R02320)
* Phosphoenolpyruvate + Protein histidine <=> Pyruvate + Protein N(pi)-phospho-L-histidine (R02628)

Pathways
* Glycolysis / Gluconeogenesis (rn00010)
* Pyruvate metabolism (rn00620)
* Methane metabolism (rn00680)
* Carbon fixation by Calvin cycle (rn00710)
* Other carbon fixation pathways (rn00720)
* Metabolic pathways (rn01100)
* Biosynthesis of secondary metabolites (rn01110)
* Microbial metabolism in diverse environments (rn01120)
* Carbon metabolism (rn01200)
* Biosynthesis of amino acids (rn01230)

Orthologs
* pyruvate kinase [EC:2.7.1.40] (K00873)
* pyruvate, orthophosphate dikinase [EC:2.7.9.1] (K01006)
* pyruvate, water dikinase [EC:2.7.9.2] (K01007)
* phosphoenolpyruvate---glycerone phosphotransferase subunit DhaK [EC:2.7.1.121] (K05878)
* phosphoenolpyruvate---glycerone phosphotransferase subunit DhaL [EC:2.7.1.121] (K05879)
* phosphoenolpyruvate---glycerone phosphotransferase subunit DhaM [EC:2.7.1.121] (K05881)
* pyruvate kinase isozymes R/L [EC:2.7.1.40] (K12406)
